C1b-C1c:*-O1a:C1d+C6a-C1c+C6a; C1d-C1c:O1a-*:C1b+C6a+R-C1c+C6a+R; O1a-O1a:C1d+*-*+C1c:*-*
KEGG reaction class RC02341 (atom-type changes at the reaction centre, the different atoms and the matched atoms)

Substrate-product pairs
* 2-Alkylmalic acid / 3-Alkylmalic acid

Reactions
* 2-Alkylmalic acid <=> 3-Alkylmalic acid (R08681)
